5-Hydroxyisourate (cpd08625) in ModelSEED biochemistry

formula C5H4N4O4, charge 0, mass 184.0; SMILES O=C1N=C2NC(=O)NC(=O)[C@]2(O)N1; InChIKey LTQYPAVLAYVKTK-YFKPBYRVSA-N

Synonyms: (S)-5-hydroxyisourate; 5-hydroxy-5,7-dihydro-1H-purine-2,6,8(9H)-trione

KEGG C11821; MetaCyc 5-HYDROXYISOURATE; ChEBI 18072; BiGG 5hiu

Formed in:
- H2O + O2 + Urate => H2O2 + 5-Hydroxyisourate (rxn01523, EC 1.7.3.3)
- NADH + O2 + H+ + Urate => H2O + NAD + 5-Hydroxyisourate (rxn16356, EC 1.14.13.113)
- 5-Hydroxyisourate [inside] <=> 5-Hydroxyisourate [outside] (rxn32811)
- NADPH + O2 + H+ + Urate => H2O + NADP + 5-Hydroxyisourate (rxn53166)
Consumed in:
- H2O + 5-Hydroxyisourate => CO2 + (R)-Allantoin (rxn04132)
- H2O + 5-Hydroxyisourate => CO2 + Allantoin (rxn04133)
- H2O + 5-Hydroxyisourate => H+ + 5-Hydroxy-2-oxo-4-ureido-2,5-dihydro-1H-imidazole-5-carboxylate (rxn04453, EC 3.5.2.17)
- 5-Hydroxyisourate => 5-Hydroxy-2-oxo-4-ureido-2,5-dihydro-1H-imidazole-5-carboxylate (rxn30586, EC 3.5.2.17-)
- H2O + 5-Hydroxyisourate => CO2 + (S)(+)-Allantoin (rxn39598)